# hsa-miR-4664-5p

Organism: Mus musculus
Source: miRTarBase
Content: experimentally tested microRNA to target interactions; genes are those of the organism named

Weak evidence from HITS-CLIP聽, PMID 24038734 (1):
Plcg2
